Psg22 (MGI:MGI:1891354)
Organism: Mus musculus
Type: Gene Ontology causal activity model

Annotated activities:
- Psg22 acts causally upstream of or within positive regulation of transforming growth factor beta production [PMID 22423048]
- Psg22 acts causally upstream of or within positive regulation of cytokine production [PMID 22423048]
- Psg22 acts causally upstream of or within positive regulation of angiogenesis [PMID 22423048]
- Psg22 has syndecan binding [PMID 22423048]